Pathway figure: Proposed disease pathway in arrhythmogenic cardiomyopathy showing potential mechanisms of gap junction remodeling
Paper: Gap Junctions and Arrhythmogenic Cardiomyopathy. Angeliki Asimaki, et al. Heart Rhythm. ;9(6):992-995. PMC3358518, Figure 2
Candidate Homo sapiens genes, from OCR of the figure and alias matching: WNT5A, WNT10A, WNT7A, WNT4, WNT3, WNT5B, WNT3A, WNT9A, WNT9B, WNT6, WNT1, WNT2B, WNT16, WNT2, WNT10B, WNT11, RASA1, WNT7B, WNT8B, WNT8A

Caption: A proposed disease pathway in arrhythmogenic cardiomyopathy showing potential mechanisms of gap junction remodeling
